NF1 copy number variation syndrome
Organism: Homo sapiens. WikiPathways WP5366.
Classified as: neurofibromatosis 1; disease pathway

The NF1 deletion and NF1 duplication, ranging from chr17: 29,100,000 to chr17: 30,280,000 can result in a loss of up to 14 protein coding genes, including NF1.

Steps of the pathway (the order is not curated; it follows the arrows of the diagram):
1. CRLF3 -| [Cell cycle] (PMID 19427400)
2. ATAD5 binds RAD9A (PMID 15983387)
3. ATAD5 binds RFC2:ATAD5:RFC3:RFC5:RFC4 complex (PMID 23277426)
4. RAD9A binds BCL2 (PMID 15983387)
5. BCL2 -> DNA-damage induced apoptosis (PMID 15983387)
6. RFC2:ATAD5:RFC3:RFC5:RFC4 complex binds USP1:WDR48 complex (PMID 20147293)
7. RFC2:ATAD5:RFC3:RFC5:RFC4 complex stimulates PCNA (PCNA unloades the ring/shaped PCNA from DNA after replication during the S phase.; PMID 23277426, 23937667)
8. PCNA stimulates RAD51 {P} (PMID 31844045)
9. PCNA -| [DNA damage bypass pathway] (PMID 20147293)
10. RAD51 {P} -> restart of stalled replication forks (PMID 31844045)
11. TEFM binds POLRMT (PMID 31036713, 25690892)
12. TEFM -> replication primer formation in mtDNA (PMID 31036713)
13. POLRMT catalyses transcription of mtDNA into RNA (PMID 21278163, 33602924)
14. RP11-848P1.3 drives transcription or translation of RP11-848P1.3-001 RNA
15. RP11-848P1.3-001 RNA -> change behavior of AML cells (PMID 31681586)
16. EGF stimulates ADAP2 (PMID 23285209)
17. ADAP2 binds ARF6 (PMID 23285209, 31060328)
18. ADAP2 binds InsP4 (PMID 14690521)
19. ADAP2 binds PtdInsP3 (PMID 14690521)
20. ADAP2 binds TUBULIN-β (TUBB):ADAP2 complex (PMID 23285209)
21. ARF6 -> Involved in the regulation of dendritic spine development, contributing to the regulation of dendritic branching and filopodia extension (PMID 14978216, 31060328)
22. InsP4 -| INPP5A (PMID 11130077)
23. INPP5A stimulates InsP3 (PMID 11130077)
24. InsP3 -> calcium influx (PMID 11130077)
25. PtdInsP3 -> second messengers in cell growth, survival and movement (PMID 14690521, 21278744)
26. TUBULIN-β (TUBB):ADAP2 complex binds MAP2 (METAP2) (PMID 23285209, 3463956)
27. MAP2 (METAP2) -> microtubules stabillity (PMID 23285209)
28. RIG-I (RIGI) => RIG-I (RIGI) {Ub} (catalysed by RNF135; PMID 19017631, 21147464)
29. RIG-I (RIGI) {Ub} binds IPS-1 (MAVS) (PMID 19017631)
30. IPS-1 (MAVS) stimulates IFN-β (IFNB1) (PMID 19017631)
31. IFN-β (IFNB1) stimulates [IFN type 1 signaling pathway] (PMID 24362405)
32. WDR48 binds RAD51 {P} (PMID 31844045)
33. PCNA {Ub} => PCNA (catalysed by USP1; PMID 20147293)
34. RAD51 => RAD51 {P} (catalysed by ATR; PMID 31844045, 21738226)
35. RAB11FIP4 binds RAB11 (RAB11A) (PMID 16457799)
36. RAB11 (RAB11A) -> recycling of endocytosed proteins (PMID 22685325)
37. RAB11 (RAB11A) binds EXOC6 (PMID 22685325, 22420621)
38. EVI2B -> granulocyte differentiation and functionality of hematopoietic progenitor cells (PMID 28186500)
39. EVI2A binds [MAPK signaling pathway] (PMID 31774019)
40. CTD-2370N5.3 -> function unknown
41. NF1 binds SYNDECAN-2 (SDC2) (PMID 17548511, 33121128)
42. SYNDECAN-2 (SDC2) stimulates cAMP (PMID 17548511, 33121128)
43. cAMP binds PKA (PMID 17548511, 33121128)
44. OMG (LOC101927057) binds NOGOR (RTN4R) (PMID 25374504)
45. NOGOR (RTN4R) stimulates RHOA (PMID 25374504)
46. NOGOR (RTN4R) -> restriction of excitatory synaps formation in the hippocampus (PMID 22325200)
47. RHOA binds ROCK2 (PMID 25374504)
48. ROCK2 stimulates [focal adhesion] (PMID 24700588, 21925729)
49. MIR4733 stimulates stimulates proliferation (PMID 35443866)
50. NGF binds NGFR (PMID 25470184)
51. NGFR is required for NOGOR (RTN4R) (PMID 12426574, 12422217)
52. RAS family:GTP complex => RAS family:GDP complex (catalysed by NF1; PMID 35158933)
53. RAS family stimulates [RAS signaling pathway]
54. Exocyst:EXOC1:EXOC4:EXOC3:EXOC2:EXOC7:EXOC5:EXOC8:EXOC6 complex -> vesicle exocytosis (PMID 22685325)
55. Exocyst:EXOC1:EXOC4:EXOC3:EXOC2:EXOC7:EXOC5:EXOC8:EXOC6 complex -> Ciliogenesis (PMID 22420621)
56. RAF (RAF1) binds 2xRAF (RAF1) complex (catalysed by GTP; PMID 29358316)
57. ENA/VASP (EVL) => ENA/VASP (EVL) {P} (catalysed by PKA; PMID 15066258)
58. ENA/VASP (EVL) {P} -> dendritic filopodia formation and contributing to spinogenesis (hippocampal nerves) (PMID 33121128)
59. LIMK (LIMK1) => LIMK1 {P} (catalysed by ROCK2; PMID 24832597, 25374504)
60. MEK2 (MAP3K2) modifies MEK2 (MAP3K2) {P} (catalysed by 2xRAF (RAF1) complex; PMID 21779497, 27899961)
61. MEK1 (MAP3K1) modifies MEK1 (MAP3K1) {P} (catalysed by 2xRAF (RAF1) complex; PMID 21779497, 27899961)
62. COFILIN (CFL1) -> COFILIN (CFL1) {P} (catalysed by LIMK1 {P}; PMID 24832597)
63. COFILIN (CFL1) {P} -> actin stabilization (PMID 24832597)
64. actin stabilization -| axon growth and regeneration (PMID 24832597, 25374504)
65. ERK1 (MAPK3) modifies ERK1 (MAPK3) {P} (catalysed by MEK2 (MAP3K2) {P}, MEK1 (MAP3K1) {P}; PMID 21779497, 27376062)
66. ERK1 (MAPK3) {P} -> cell proliferation, survival, growth and differentiation (PMID 21779497)
67. ERK2 (MAPK1) modifies ERK2 (MAPK1) {P} (catalysed by MEK2 (MAP3K2) {P}, MEK1 (MAP3K1) {P}; PMID 21779497, 27376062)
68. ERK2 (MAPK1) {P} -> cell proliferation, survival, growth and differentiation (PMID 21779497)
69. SYN1 => SYN1 {P} (catalysed by ERK1 (MAPK3) {P}, ERK2 (MAPK1) {P}; PMID 18984165)
70. SYN1 {P} stimulates GABA (PMID 18984165)
71. RN7SL79P -> Chr17: 30,280,000
72. MIR193A -| DNMT1 (PMID 30841466)
73. MIR193A -| E2F6 (PMID 30841466)
74. MIR193A -| MCL1 (PMID 30841466)
75. DNMT1 -> progression cell cycle (PMID 30841466, 22956494)
76. E2F6 -> progression cell cycle (PMID 9704927)
77. MCL1 -| [Apoptosis] (PMID 16327976)
78. AC003101.1 (MIR365BHG) -> function unknown
79. MIR365B stimulates [Apoptosis] (PMID 36181964)
80. UTP6 binds UTP6 (PMID 34516797)
81. SUZ12 binds EZH1:SUZ12:JARID2:EED:RBBP7 complex (PMID 15225548, 15385962)
82. COPRS binds Histone H4 (H4C16) + Chr17:29,100,000 (PMID 18404153)
83. Histone H4 (H4C16) stimulates Double stranded DNA (PMID 18404153)
84. Double stranded DNA modifies PRMT5 (PMID 18404153)
85. PRMT5 binds CRY1 (PMID 23133559)
86. PRMT5 -| CCNE1 (PMID 20180967)
87. PRMT5 -| CCNE2 (PMID 20180967)
88. CRY1 -| PER1 (PMID 23133559)
89. PER1 -> [Circadian Clock] (PMID 23133559)
90. CCNE1 -> cell cycle progression G1/S phase (PMID 7739542)
91. CCNE2 -> cell cycle progression G1/S phase (PMID 7739542)
92. SSU Processome:UTP6 complex -> [rRNA processing] (PMID 18725399)
93. [rRNA processing] -> Ribosome formation and cell growth (PMID 18725399, 34516797)
94. (Histone H3.1 (H3C1), Histone H3.2 (H3C14)) => (Histone H3.1 (H3C1) {Me}, Histone H3.2 (H3C14) {Me}) (catalysed by EZH1:SUZ12:JARID2:EED:RBBP7 complex; PMID 12351676, 15385962)
95. (Histone H3.1 (H3C1) {Me}, Histone H3.2 (H3C14) {Me}) stimulates (SYBL1 (MYT1), RBMS1 (MYT1)) (PMID 15231737, 16618801)
96. (Histone H3.1 (H3C1) {Me}, Histone H3.2 (H3C14) {Me}) -| (HOXA9, MYT1, HOXA1, CCNA2, PSMD11 (MYT1), MGAT4B (MYT1), EML4 (MYT1), EIF3A) (PMID 15231737, 16618801, 15225548)
97. SPT5 (SUPT5H) => SPT5 (SUPT5H) {Me} (catalysed by PRMT5; PMID 12718890)
98. SPT5 (SUPT5H) {Me} -| RNA Polymerase II (PMID 12718890)
99. EGFR => EGFR {Me} (catalysed by PRMT5; PMID 21917714, 21258366)
100. EGFR {Me} -| [EGF/EGFR signaling pathway] (PMID 21917714, 21258366)
101. SOS1 => SOS1 {P} (inhibited by EGFR {Me}; PMID 21917714, 21258366)

Also drawn, without a connecting line: CTD-2349P21.10 (AC127024.4); CTD-2349P21.9 (AC127024.5); CTD-2349P21.1 (RPS17P3); RNU6-298P; AC091177.1 (AC138207.1); SUZ12P; CTD-2349P21.11 (AC130324.2); RP13-753N3.1 (AC130324.1); RN7SL138P; Metabolite; AK4P1; RP11-142O6.1 (AC079915.1); RP11-848P1.2 (AC138207.4); DPRXP4; RP11-848P1.4 (AC138207.7); RP11-848P1.7; RP11-848P1.9; RP11-271K11.5; RN7SL45P; MIR4724; RNU6ATAC7P; MIR4725; RP1-41C23.1 (AC007923.4); RP11-805L22.1; RNU6-1134P; RP11-805L22.2; RP11-805L22.3 (AC007923.1); CTC-542B22.1 (AC004253.2); CTC-542B22.2 (AC004253.1); SRD6A1 (MYT1)

Gene products (116): SUZ12, SUPT5H, INPP5A, NF1, RP11-848P1.3-001, CRLF3, PRMT5, DNMT1, MCL1, SOS1, IFNB1, ADAP2, ARF6, POLRMT, UTP6, CCNE1, E2F6, MAP3K1, ATAD5, EVI2A, RIGI, CRY1, RAD9A, RFC2, SUZ12P, EGFR, H4C16, ATR, METAP2, RAF1, PCNA, NGFR, RAD51, EVI2B, HOXA9, ROCK2, SDC2, MAVS, RHOA, RTN4R, USP1, COPRS, LIMK1, EZH1, TEFM, RNF135, LOC101927057, TUBB, CTD-2370N5.3, EVL, CFL1, WDR48, RFC3, EGF, BCL2, SYN1, RFC5, RFC4, MAP3K2, MAPK3, MAPK1, AC127024.4, AC127024.5, RPS17P3, AC130324.2, RNU6-298P, AC130324.1, AC138207.1, RN7SL138P, RP11-848P1.3, AC138207.4, DPRXP4, AC138207.7, RP11-848P1.7, RP11-848P1.9, RP11-271K11.5, MIR4733, AC079915.1, NGF, AK4P1, RN7SL79P, RN7SL45P, MIR4724, MIR193A, RNU6ATAC7P, MIR365BHG, MIR4725, MIR365B, AC007923.4, RP11-805L22.1, RNU6-1134P, RP11-805L22.2, AC007923.1, AC004253.2, CCNE2, PER1, AC004253.1, JARID2, EED, RBBP7, H3C1, H3C14, MYT1, HOXA1, CCNA2, EIF3A, RAB11FIP4, RAB11A, EXOC1, EXOC4, EXOC3, EXOC2, EXOC7, EXOC5, EXOC8, EXOC6

Small molecules: GABA, InsP4, Metabolite, Double stranded DNA, cAMP, PtdInsP3, InsP3, GTP, GDP

Linked pathways: EGF/EGFR signaling pathway; Apoptosis; rRNA processing; IFN type 1 signaling pathway; RAS signaling pathway; DNA damage bypass pathway; focal adhesion; Cell cycle; Pathway; MAPK signaling pathway; Circadian Clock
Diagram labels: Legend; Data node for a protein coding gene or its protein; Gene product; Data node for a RNA gene or its RNA transcript; Data node for a pseudogene; Data node for a metabolite; Data node for a pathway; MIM-necessary stimulation of an enzyme or a gene that is necessary for activation or expression; MIM-binding of compound to another; MIM-conversion of a compound to another; MIM-stimulation of an enzyme or a gene leading to activation or expression; MIM-catalysis of a compound by an enzyme; MIM-inhibition of a compound's function or a process; MIM-transcription of a gene; Complex; Phosphorylated protein; Ubiquitinated protein; Methylated protein or gene
Notes on components:
- INPP5A: protein is called inositol polyphosphate-5-phosphatase
- PRMT5: COPRS binds to histone 4, this binding allows PRMT5 to bind to the DNA (chromatin) and the binding of PRMT5 to the DNA activates the function of PRMT5
- ADAP2: centaurin aplha2 is a synonym for ADAP2
- ADAP2: concentrated at the plasma membrane in unstilmulated cells
- ADAP2: during human foetal development it was found to be expressed in the skeletal muscle, heart and brain
- RAS family: This is the inactive state of RAS so NF1 downregulates the RAS signalling pathway and can be
- COFILIN (CFL1) {P}: by phosphorylating cofilin, cofilin becomes inactive
- RAF (RAF1): formation of heterodimer of two RAF
- CTD-2349P21.10 (AC127024.4): sense intronic
- CTD-2349P21.11 (AC130324.2): antisense RNA
- AC091177.1 (AC138207.1): antisense RNA
- RP11-848P1.2 (AC138207.4): sense intronic
- RP11-848P1.4 (AC138207.7): antisense RNA
- RP11-848P1.2 (AC138207.4): antisense RNA
- RP11-142O6.1 (AC079915.1): sense intronic
Literature for components:
- ADAP2: PMID 23285209
- RAS family: PMID 21779497
References:
- Ishii H et al. (2005) Frag1, a homolog of alternative replication factor C subunits, links replication stress surveillance with apoptosis. Proc Natl Acad Sci U S A. PMID 15983387
- Fujita Y et al. (2014) Axon growth inhibition by RhoA/ROCK in the central nervous system. Front Neurosci. PMID 25374504
- Na J et al. (2012) Role of type II protein arginine methyltransferase 5 in the regulation of Circadian Per1 gene. PLoS One. PMID 23133559
- Heider MR et al. (2012) Exorcising the exocyst complex. Traffic. PMID 22420621
- Van Acker T et al. (2019) The Small GTPase Arf6: An Overview of Its Mechanisms of Action and of Its Role in Host⁻Pathogen Interactions and Innate Immunity. Int J Mol Sci. PMID 31060328
- Posse V et al. (2015) TEFM is a potent stimulator of mitochondrial transcription elongation in vitro. Nucleic Acids Res. PMID 25690892
- Muto A et al. (2006) Rab11-FIP4 is predominantly expressed in neural tissues and involved in proliferation as well as in differentiation during zebrafish retinal development. Dev Biol. PMID 16457799
- Ivashkiv LB et al. (2014) Regulation of type I interferon responses. Nat Rev Immunol. PMID 24362405
- Andreu-Pérez P et al. (2011) Protein arginine methyltransferase 5 regulates ERK1/2 signal transduction amplitude and cell fate through CRAF. Sci Signal. PMID 21917714
- Hanck T et al. (2004) Identification of gene structure and subcellular localization of human centaurin alpha 2, and p42IP4, a family of two highly homologous, Ins 1,3,4,5-P4-/PtdIns 3,4,5-P3-binding, adapter proteins. J Neurochem. PMID 14690521
- Singh S et al. (2021) Nucleolar maturation of the human small subunit processome. Science. PMID 34516797
- Gauthier-Campbell C et al. (2004) Regulation of dendritic branching and filopodia formation in hippocampal neurons by specific acylated protein motifs. Mol Biol Cell. PMID 14978216
- Oláhová M et al. (2021) POLRMT mutations impair mitochondrial transcription causing neurological disease. Nat Commun. PMID 33602924
- Cohn MA et al. (2019) ATAD5 promotes replication restart by regulating RAD51 and PCNA in response to replication stress. Nat Commun. PMID 31844045
- Lee KY et al. (2010) Human ELG1 regulates the level of ubiquitinated proliferating cell nuclear antigen (PCNA) through Its interactions with PCNA and USP1. J Biol Chem. PMID 20147293
- Izadpanah S et al. (2019) Insights into the roles of miRNAs; miR-193 as one of small molecular silencer in osteosarcoma therapy. Biomed Pharmacother. PMID 30841466
- Lacroix M et al. (2008) The histone-binding protein COPR5 is required for nuclear functions of the protein arginine methyltransferase PRMT5. EMBO Rep. PMID 18404153
- Wong ST et al. (2002) A p75(NTR) and Nogo receptor complex mediates repulsive signaling by myelin-associated glycoprotein. Nat Neurosci. PMID 12426574
- Zimta AA et al. (2019) Long Non-coding RNAs in Myeloid Malignancies. Front Oncol. PMID 31681586
- Kanellis P et al. (2003) Elg1 forms an alternative PCNA-interacting RFC complex required to maintain genome stability. Curr Biol. PMID 13678589
- Jin B et al. (2013) DNA methyltransferases, DNA damage repair, and cancer. Adv Exp Med Biol. PMID 22956494
- Champion EA et al. (2008) A direct interaction between the Utp6 half-a-tetratricopeptide repeat domain and a specific peptide in Utp21 is essential for efficient pre-rRNA processing. Mol Cell Biol. PMID 18725399
- Vendramini E et al. (2022) KRAS and RAS-MAPK Pathway Deregulation in Mature B Cell Lymphoproliferative Disorders. Cancers (Basel). PMID 35158933
- Clark J et al. (2011) Quantification of PtdInsP3 molecular species in cells and tissues by mass spectrometry. Nat Methods. PMID 21278744
- Yang F et al. (2009) Cloning and characterization of a novel intracellular protein p48.2 that negatively regulates cell cycle progression. Int J Biochem Cell Biol. PMID 19427400
- Caldon CE et al. (2010) Distinct and redundant functions of cyclin E1 and cyclin E2 in development and cancer. Cell Div. PMID 20180967
- Cao R et al. (2002) Role of histone H3 lysine 27 methylation in Polycomb-group silencing. Science. PMID 12351676
- Cohn MA et al. (2007) A UAF1-containing multisubunit protein complex regulates the Fanconi anemia pathway. Mol Cell. PMID 18082604
- Wills ZP et al. (2012) The nogo receptor family restricts synapse number in the developing hippocampus. Neuron. PMID 22325200
- Gomez TM et al. (2004) The great escape; phosphorylation of Ena/VASP by PKA promotes filopodial formation. Neuron. PMID 15066258
- Bergoug M et al. (2020) Neurofibromin Structure, Functions and Regulation. Cells. PMID 33121128
- Bracken AP et al. (2006) Genome-wide mapping of Polycomb target genes unravels their roles in cell fate transitions. Genes Dev. PMID 16618801
- Hermosura MC et al. (2000) InsP4 facilitates store-operated calcium influx by inhibition of InsP3 5-phosphatase. Nature. PMID 11130077
- Cui Y et al. (2008) Neurofibromin regulation of ERK signaling modulates GABA release and learning. Cell. PMID 18984165
- Li S et al. (2019) Increased expression of ecotropic viral integration site 2A indicates a poor prognosis and promotes osteosarcoma evolution through activating MEK/ERK pathway. J Recept Signal Transduct Res. PMID 31774019
- Littauer UZ et al. (1986) Common and distinct tubulin binding sites for microtubule-associated proteins. Proc Natl Acad Sci U S A. PMID 3463956
- Wang KC et al. (2002) P75 interacts with the Nogo receptor as a co-receptor for Nogo, MAG and OMgp. Nature. PMID 12422217
- Li L et al. (2016) The Ras/Raf/MEK/ERK signaling pathway and its role in the occurrence and development of HCC. Oncol Lett. PMID 27899961
- Minczuk M et al. (2011) TEFM (c17orf42) is necessary for transcription of human mtDNA. Nucleic Acids Res. PMID 21278163
- Hu X et al. (2022) MiR-4733-5p promotes gallbladder carcinoma progression via directly targeting kruppel like factor 7. Bioengineered. PMID 35443866
- Terrell EM et al. (2019) Ras-Mediated Activation of the Raf Family Kinases. Cold Spring Harb Perspect Med. PMID 29358316
- Koch JC et al. (2014) ROCK2 is a major regulator of axonal degeneration, neuronal death and axonal regeneration in the CNS. Cell Death Dis. PMID 24832597
- Hsu JM et al. (2011) Crosstalk between Arg 1175 methylation and Tyr 1173 phosphorylation negatively modulates EGFR-mediated ERK activation. Nat Cell Biol. PMID 21258366
- Goetsch KP et al. (2014) ROCK-2 is associated with focal adhesion maturation during myoblast migration. J Cell Biochem. PMID 24700588
- Lee KY et al. (2013) ATAD5 regulates the lifespan of DNA replication factories by modulating PCNA level on the chromatin. J Cell Biol. PMID 23277426
- Takahashi S et al. (2012) Rab11 regulates exocytosis of recycling vesicles at the plasma membrane. J Cell Sci. PMID 22685325
- Toni T et al. (2014) Systems Pharmacology of the NGF Signaling Through p75 and TrkA Receptors. CPT Pharmacometrics Syst Pharmacol. PMID 25470184
- Kwak YT et al. (2003) Methylation of SPT5 regulates its interaction with RNA polymerase II and transcriptional elongation properties. Mol Cell. PMID 12718890
- Oshiumi H et al. (2009) Riplet/RNF135, a RING finger protein, ubiquitinates RIG-I to promote interferon-beta induction during the early phase of viral infection. J Biol Chem. PMID 19017631
- Buscà R et al. (2016) ERK1 and ERK2 Map Kinases: Specific Roles or Functional Redundancy? Front Cell Dev Biol. PMID 27376062
- Wu B et al. (2015) The Exocyst at a Glance. J Cell Sci. PMID 26240175
- Fleischer B et al. (2006) Mcl-1 is an anti-apoptotic factor for human hepatocellular carcinoma. Int J Oncol. PMID 16327976
- Zuccotti P et al. (2012) Centaurin-α₂ interacts with β-tubulin and stabilizes microtubules. PLoS One. PMID 23285209
- Ohtsubo M et al. (1995) Human cyclin E, a nuclear protein essential for the G1-to-S phase transition. Mol Cell Biol. PMID 7739542
- Shiomi Y et al. (2013) Alternative replication factor C protein, Elg1, maintains chromosome stability by regulating PCNA levels on chromatin. Genes Cells. PMID 23937667
- Cartwright P et al. (1998) E2F-6: a novel member of the E2F family is an inhibitor of E2F-dependent transcription. Oncogene. PMID 9704927
- Seo CH et al. (2011) The effect of substrate microtopography on focal adhesion maturation and actin organization via the RhoA/ROCK pathway. Biomaterials. PMID 21925729
- Pasini D et al. (2004) Suz12 is essential for mouse development and for EZH2 histone methyltransferase activity. EMBO J. PMID 15385962
- Cao R et al. (2004) SUZ12 is required for both the histone methyltransferase activity and the silencing function of the EED-EZH2 complex. Mol Cell. PMID 15225548
- Wang Y et al. (2022) Identification of hsa-miR-365b-5p's role in Alzheimer's disease: A combined analysis of miRNA and mRNA microarrays. Neurosci Lett. PMID 36181964
- Lin YL et al. (2007) Syndecan-2 induces filopodia and dendritic spine formation via the neurofibromin-PKA-Ena/VASP pathway. J Cell Biol. PMID 17548511
- Kirmizis A et al. (2004) Silencing of human polycomb target genes is associated with methylation of histone H3 Lys 27. Genes Dev. PMID 15231737
- Flott S et al. (2011) Regulation of Rad51 function by phosphorylation. EMBO Rep. PMID 21738226
- Oshiumi H et al. (2010) The ubiquitin ligase Riplet is essential for RIG-I-dependent innate immune responses to RNA virus infection. Cell Host Microbe. PMID 21147464
- Park SH et al. (2019) ATAD5 promotes replication restart by regulating RAD51 and PCNA in response to replication stress. Nat Commun. PMID 31844045
- Castellano E et al. (2011) RAS Interaction with PI3K: More Than Just Another Effector Pathway. Genes Cancer. PMID 21779497
- Jiang S et al. (2019) TEFM regulates both transcription elongation and RNA processing in mitochondria. EMBO Rep. PMID 31036713
- Zjablovskaja P et al. (2017) EVI2B is a C/EBPα target gene required for granulocytic differentiation and functionality of hematopoietic progenitors. Cell Death Differ. PMID 28186500